Organism: Anaplasma marginale (strain St. Maries)

Sub-pathway: pyridoxal 5'-phosphate from pyridoxamine 5'-phosphate
Step 1 of 1: Pyridoxine/pyridoxamine 5'-phosphate oxidase, gene pdxH (AM281), UniProt Q5PBF2, EC 1.4.3.5
  pyridoxamine 5'-phosphate + O2 + H2O = pyridoxal 5'-phosphate + H2O2 + NH4(+) [RHEA:15817]
  pyridoxine 5'-phosphate + O2 = pyridoxal 5'-phosphate + H2O2 [RHEA:15149]
  Cofactors: FMN
  Evidence for the pathway: by sequence model

Sub-pathway: pyridoxal 5'-phosphate from pyridoxine 5'-phosphate
Step 1 of 1: Pyridoxine/pyridoxamine 5'-phosphate oxidase, gene pdxH (AM281), UniProt Q5PBF2, EC 1.4.3.5
  pyridoxamine 5'-phosphate + O2 + H2O = pyridoxal 5'-phosphate + H2O2 + NH4(+) [RHEA:15817]
  pyridoxine 5'-phosphate + O2 = pyridoxal 5'-phosphate + H2O2 [RHEA:15149]
  Cofactors: FMN
  Evidence for the pathway: by sequence model

Pathway: pyridoxal 5'-phosphate salvage (cofactor metabolism) in Anaplasma marginale (strain St. Maries).
